Reaction: 2-Oxoglutarate + beta-Alanine <-> L-Glutamate + 3-Oxopropanoate (SABIO-RK)

Rattus norvegicus: 4-aminobutyrate transaminase (EC 2.6.1.19).
  beta-Alanine + 2-Oxoglutarate => 3-Oxopropanoate + L-Glutamate; rate law Michaelis-Menten; pH 8.8, 37 °C; concentration(2-Oxoglutarate) 0.001 M, concentration(Pyridoxal phosphate) 0.0005 M, Km(beta-Alanine) 0.00105 M, Vmax 1.033e-05 mol s^-1 g^-1
  2-Oxoglutarate + beta-Alanine => L-Glutamate + 3-Oxopropanoate; rate law Competitive inhibition; pH 8.8, 37 °C; Vmax 1.033e-05 mol s^-1 g^-1, concentration(2-Oxoglutarate) 0.001 M, Km(beta-Alanine) 0.00105 M, concentration(Pyridoxal phosphate) 0.0005 M, Ki(L-3-Amino-isobutanoate) 0.0026 M
Rattus norvegicus: 4-aminobutyrate transaminase (EC 2.6.1.19), Abat (P50554). Source: The mature size of rat 4-aminobutyrate aminotransferase is different in liver and brain (PMID 10447691).
  2-Oxoglutarate + beta-Alanine => L-Glutamate + 3-Oxopropanoate; tissue liver; inhibited by 4-Aminobutanoate; Vmax 1.383e-05 ± 1.5e-06 mol s^-1 g^-1, concentration(4-Aminobutyrate) 0 to 0.005 M, Kd(beta-Alanine) 0.0053 ± 0.0007 M, Kd(4-Aminobutyrate) 0.0016 ± 0.0001 M, concentration(2-Oxoglutarate) 0.001 M, concentration(beta-Alanine) 0.001 to 0.01 M, concentration(Enzyme) 0.0217 mg/ml
  2-Oxoglutarate + beta-Alanine => L-Glutamate + 3-Oxopropanoate; tissue brain; inhibited by 4-Aminobutanoate; Kd(beta-Alanine) 0.0061 ± 0.0007 M, concentration(Enzyme) 0.0135 mg/ml, Vmax 1.667e-05 ± 1.5e-06 mol s^-1 g^-1, concentration(2-Oxoglutarate) 0.001 M, Kd(4-Aminobutyrate) 0.0016 ± 0.0001 M, concentration(4-Aminobutyrate) 0 to 0.005 M, concentration(beta-Alanine) 0.001 to 0.01 M